Transcription factor: HMGA2 (high mobility group AT-hook 2)
Species: Homo sapiens
Database: TRRUST v2
Content: regulatory links found by sentence-based text mining and checked by hand

Activated targets (3):
- CDH1 (cadherin 1): PMID 19179606
- COL11A2 (collagen type XI alpha 2 chain): PMID 16375854
- POU1F1 (POU class 1 homeobox 1): PMID 22199144

Targets, direction not stated (2):
- IGF2BP2 (insulin like growth factor 2 mRNA binding protein 2): PMID 17426251, 22513850
- SNAI1 (snail family transcriptional repressor 1): PMID 22241470
